Pathway figure: Multifunctional targeting vinorelbine plus tetrandrine liposomes for treating brain glioma along with eliminating glioma stem cells
Paper: Multifunctional targeting vinorelbine plus tetrandrine liposomes for treating brain glioma along with eliminating glioma stem cells. Xue-tao Li, et al. Oncotarget. 2016 Apr 26;7(17):24604-24622. PMC5029727, Figure 1
Automatic matches of the figure's words to Homo sapiens gene names (unchecked): CASP7, CASP3, ABCB1, CASP12, CASP6, BOK, CASP10, CASP1, CASP2, CASP14, CASP4, BID, CASP8, CASP9, CASP5

Caption: Notes: (A) A schematic representation of multifunctional targeting vinorelbine plus tetrandrine liposomes. (B) A schematic representation of brain site in glioma-bearing mice. (C) The enhanced transport drug carrier across the BBB. (D) The active targeting and the inhibiting P-gp protein mediated by VAP and tetrandrine, respectively. (E) The apoptosis pathway of GSCs.
